THF and 1,4-dioxane degradation pathways
Oxidation of the Cyclic Ethers 1,4-Dioxane and Tetrahydrofuran by a Monooxygenase in Two Pseudonocardia Species. Christopher M. Sales, et al. Appl Environ Microbiol. 2013 Dec;79(24):7702-7708. PMC3837796, Fig 1

THF and 1,4-dioxane degradation pathways. Proposed reaction pathways for THF and dioxane metabolism in CB1190, annotated with enzymes based on transcriptomic results in this study. The THF pathway is adapted from the pathways proposed by Bernhardt and Diekmann (), Skinner et al. (), and Thiemer et al. (). The 1,4-dioxane pathway is adapted from Grostern et al. (). The gene locus tags for the enzymes in the THF pathway are Psed_6976 to Psed_6979 for the THF monooxygenase thmADBC, Psed_0131 for alcohol dehydrogenase, Psed_6971 for hydroxyacid-oxoacid transhydrogenase, Psed_6970 for 4-hydroxybutyrate dehydrogenase, Psed_6975 for succinate semialdehyde dehydrogenase (sad), and Psed_6981 for aldehyde dehydrogenase (aldH). The locus tags are the same for the dioxane pathway, except for those for the secondary alcohol dehydrogenase (Psed_0131, Psed_2070, Psed_4156, or Psed_6971) and the aldehyde dehydrogenase (Psed_6971, Psed_6975, or Psed_6981). TCA, tricarboxylic acid cycle.

Possible Homo sapiens genes, matched automatically to the figure's text: ALDH9A1, ALDH1A3, ALDH1A1, ALDH3A1, ALDH2, ALDH3B1, ALDH7A1, ALDH1A2, ALDH3A2, ALDH5A1
